IL20
Organism: Homo sapiens
Identifier: Q9NYY1
Protein name: Interleukin-20

Regulation collected from pathway and interaction resources:
- Signalling regulators without a cited paper, each activates IL20: IL22, TNF [Wang]
- NFKB1 complex induces transcription of IL20 [CytReg, ExTRI; PMID 17255956, 23271730]
- NFKB1+NFKB2 complex induces transcription of IL20 [CytReg, ExTRI; PMID 17255956, 23271730]
- NFKB1+REL complex induces transcription of IL20 [CytReg, ExTRI; PMID 17255956, 23271730]
- NFKB1+RELA complex induces transcription of IL20 [CytReg, ExTRI; PMID 17255956, 23271730]
- NFKB1+RELB complex induces transcription of IL20 [CytReg, ExTRI; PMID 17255956, 23271730]
- NFKB2 complex induces transcription of IL20 [CytReg, ExTRI; PMID 17255956, 23271730]
- NFKB2+REL complex induces transcription of IL20 [CytReg, ExTRI; PMID 17255956, 23271730]
- NFKB2+RELA complex induces transcription of IL20 [CytReg, ExTRI; PMID 17255956, 23271730]
- NFKB2+RELB complex induces transcription of IL20 [CytReg, ExTRI; PMID 17255956, 23271730]
- REL complex induces transcription of IL20 [CytReg, ExTRI; PMID 17255956, 23271730]
- RELA complex induces transcription of IL20 [CytReg, ExTRI; PMID 17255956, 23271730]
- RELA+RELB complex induces transcription of IL20 [CytReg, ExTRI; PMID 17255956, 23271730]
- RELB complex induces transcription of IL20 [CytReg, ExTRI; PMID 17255956, 23271730]
- REL+RELA complex induces transcription of IL20 [CytReg, ExTRI; PMID 17255956, 23271730]
- REL+RELB complex induces transcription of IL20 [CytReg, ExTRI; PMID 17255956, 23271730]
- HIF1A (Hypoxia-inducible factor 1-alpha) induces transcription of IL20 [GEREDB, TFe, DoRothEA confidence A; PMID 19342680]
- NFKB1 (Nuclear factor NF-kappa-B p105 subunit) induces transcription of IL20 [CytReg; PMID 17255956]
- RELA (Transcription factor p65) induces transcription of IL20 [CytReg; PMID 17255956]

Intercellular roles and location: ecm, extracellular, ligand, secreted
SignaLink pathways: JAK/STAT